MNXR181337: alcohol dehydrogenase [NAD(P)+]

Reaction: (2E)-geranial (MNXM1368412) + H(+) (MNXM1) + NADPH (MNXM738702) = NADP(+) (MNXM5) + (R)-alpha-terpineol (MNXM734482)
Mass and charge balanced.
Compounds:
- (2E)-geranial (MNXM1368412; chebi:16980), C10H16O, charge 0, SMILES CC(C)=CCC/C(C)=C/C=O
- H(+) (MNXM1; mnx:PROTON), H, charge 1, SMILES [H+]
- NADPH (MNXM738702; chebi:57783), C21H26N7O17P3, charge -4, SMILES NC(=O)C1=CN([C@@H]2O[C@H](COP(=O)([O-])OP(=O)([O-])OC[C@H]3O[C@@H](N4C=NC5=C4N=CN=C5N)[C@H](OP(=O)([O-])[O-])[C@@H]3O)[C@@H](O)[C@H]2O)C=CC1
- NADP(+) (MNXM5; chebi:58349), C21H25N7O17P3, charge -3, SMILES NC(=O)C1=CC=C[N+]([C@@H]2O[C@H](COP(=O)([O-])OP(=O)([O-])OC[C@H]3O[C@@H](N4C=NC5=C4N=CN=C5N)[C@H](OP(=O)([O-])[O-])[C@@H]3O)[C@@H](O)[C@H]2O)=C1
- (R)-alpha-terpineol (MNXM734482; chebi:300), C10H18O, charge 0, SMILES CC1=CC[C@H](C(C)(C)O)CC1
EC numbers: 1.1.1.71 (alcohol dehydrogenase [NAD(P)(+)])

The same reaction in each source database:
- ModelSEED rxn36002 (alcohol dehydrogenase [NAD(P)+]; ALCOHOL-DEHYDROGENASE-NADP+-RXN.c.metaexp.CPD-14023_GERANIAL_NADP_NADPH; alcohol dehydrogenase [NAD(P)]; alcohol:NAD(P)+ oxidoreductase; aldehyde reductase (NADPH/NADH); retinal reductase): NADP + (R)-(+)-alpha-Terpineol = NADPH + H+ + Geranial
